6-hydroxymethyl dihydropterin (cpd00954) in ModelSEED biochemistry

formula C7H9N5O2, charge 0, mass 195.0; SMILES Nc1nc2c(c(=O)[nH]1)NC(C=O)CN2; InChIKey LBARDZPDAYELSB-UHFFFAOYSA-N

Synonyms: 2-AMINO-6-HYDROXYMETHYL-7,8-DIHYDRO-3H-PTERIDIN-4-ONE; 2-Amino-4-hydroxy-6-hydroxymethyl-7,8-dihydropteridine; 2-Amino-4-hydroxy-6-hydroxymethyl-7-8-dihydropteridine; 2-amino-4-hydroxy-6-hydroxymethyl dihydropteridin; 2-amino-6-(hydroxymethyl)-7,8-dihydropteridin-4(3H)-one; 2-amino-6-(hydroxymethyl)-7,8-dihydropteridin-4-one; 6-(hydroxymethyl)-7,8-dihydropterin; 6-hydroxymethyl-7,8-dihydropterin

KEGG C01300; MetaCyc AMINO-OH-HYDROXYMETHYL-DIHYDROPTERIDINE; ChEBI 44841; BiGG 2ahhmp, 6hmhpt

Formed in:
- Dihydroneopterin <=> Glycolaldehyde + 6-hydroxymethyl dihydropterin (rxn02504, EC 4.1.2.25)
- 7,8-dihydromonapterin <=> Glycolaldehyde + 6-hydroxymethyl dihydropterin (rxn21163, EC 4.1.2.25)
- 7,8-Duhydro-D-neopterin <=> 6-hydroxymethyl dihydropterin + Glycerose (rxn33971, EC 4.1.2.25)
- 6-hydroxymethyl dihydropterin [outside] <=> 6-hydroxymethyl dihydropterin [inside] (rxn38795)
- Dihydroneopterin phosphate <=> 6-hydroxymethyl dihydropterin + glycolaldehyde phosphate (rxn41024, EC 4.1.2.59)
- 7,8-Dihydroneopterin 3'-triphosphate <=> 6-hydroxymethyl dihydropterin + glycolaldehyde triphosphate (rxn48219, EC 4.1.2.60)
Consumed in:
- ABEE + 6-hydroxymethyl dihydropterin <=> H2O + Dihydropteroate (rxn02200, EC 2.5.1.15)
- ATP + 6-hydroxymethyl dihydropterin <=> AMP + H+ + 2-Amino-4-hydroxy-6-hydroxymethyl-7-8-dihydropteridinediphosphate (rxn02503, EC 2.7.6.3)
- ATP + 6-hydroxymethyl dihydropterin <=> AMP + Dihydropterin-CH2OH-Pyrophosphate (rxn33972, EC 2.7.6.3)
- 2 S-Adenosyl-L-methionine + 6-hydroxymethyl dihydropterin + 2 5,10-Methylenetetrahydromethanopterin + Donor-H2 + 2 Lact-Coa <=> 2 L-Methionine + 2 5'-Deoxyadenosine + 2 7,8-Dihydromethanopterin + Acceptor + 2 Inactive-lactyl-Coa-dehydratases + 2-amino-6-[1-hydroxyethyl]-7-methyl-7,8-dihydropterin (rxn44185)